Manganese(3+) (cpd20864) in ModelSEED biochemistry

formula Mn, charge 3, mass 55.0; SMILES [Mn+3]; InChIKey MMIPFLVOWGHZQD-UHFFFAOYSA-N

Synonyms: MANGANESE (III) ION; Mn(3+); Mn(III); Mn+3; Mn3+; MnIII; manganese (III) ion; manganese(3+) ion

KEGG C19611; MetaCyc MN+3; ChEBI 29041

Formed in:
- H2O2 + 2 Mn2+ + 2 H+ => 2 H2O + 2 Manganese(3+) (rxn20171, EC 1.11.1.13, 2.4.1.25)
- 12 H+ + 4 Manganese(IV) oxide => 6 H2O + O2 + 4 Manganese(3+) (rxn22016)
- O2 + 4 Mn2+ + 4 H+ => 2 H2O + 4 Manganese(3+) (rxn22017, EC 1.11.1.13, 1.16.3.-)